Reaction: L-Ribose <-> L-Ribulose (SABIO-RK)

Cohnella laeviribosi: D-lyxose ketol-isomerase (EC 5.3.1.15), A3E7Z6. Source: Characterization of a novel D-lyxose isomerase from Cohnella laevoribosii RI-39 sp. nov (PMID 17189362).
  L-Ribose => L-Ribulose; cofactor Mn2+; rate law Michaelis-Menten; recombinant; pH 6.5, 70 °C; kcat 26.4 ± 2.1 s^-1, Km(L-Ribose) 0.1217 ± 0.0108 M, kcat/Km(L-Ribose) 200 M^-1 s^-1, Vmax 0.001258 ± 0.0001 mol s^-1 g^-1, concentration(L-Ribose) 0 to 0.02 M, concentration(Mn2+) 0.001 M